Possible Homo sapiens genes, matched automatically to the figure's text: SMAD2, SMAD4, SMAD7, SMAD9, MAPK8, MAPK9, SMAD1, TGFBR1, SMAD3, SMAD5, SMAD6, MAPK10, ACVR2B, ACVR1B

Caption: Hypothesized mechanisms by which JNK activation with exercise leads to muscle hypertrophy. Canonical myostatin signaling (depicted with black arrows) results in reduced myofiber size via receptor-mediated phosphorylation of SMAD2 on its C-terminus (Ser465/467). Myostatin-mediated SMAD2 phosphorylation induces dimerization with co-SMAD4 and translocation of the SMAD complex to the nucleus where DNA binding and transcription are initiated. Our data demonstrate that resistance exercise induces JNK activation and phosphorylation of SMAD2 in its linker region via a non-canonical pathway (depicted with red arrows). Phosphorylation of SMAD2 at specific linker region resides (Ser245/250/255) has an inhibitory effect on myostatin activity by preventing the nuclear translocation of SMAD2. Inhibition of myostatin via this novel JNK/SMAD pathway allows for exercise-induced muscle hypertrophy
Paper: JNK regulates muscle remodeling via myostatin/SMAD inhibition. Sarah J. Lessard, et al. Nat Commun. 2018;9:3030. PMC6072737, Fig. 8
Pathway figure: Hypothesized mechanisms by which JNK activation with exercise leads to muscle hypertrophy
